MNXR202823: reaction in the MetaNetX namespace

Reaction: N-(acetyl)-sphing-4-enine + a 1,2-diacyl-sn-glycero-3-phospho-L-serine = 1-O-acyl-N-(acetyl)-sphing-4-enine + a 2-acyl-sn-glycero-3-phospho-L-serine
Not balanced or not checked.
Compounds:
- N-(acetyl)-sphing-4-enine (MNXM1107513; chebi:46979), C20H39NO3, charge 0, SMILES CCCCCCCCCCCCC/C=C/[C@@H](O)[C@H](CO)NC(C)=O
- a 1,2-diacyl-sn-glycero-3-phospho-L-serine (MNXM1108038; chebi:57262), C8H11NO10P*2, charge -1, SMILES [*]C(=O)OC[C@H](COP(=O)([O-])OC[C@H]([NH3+])C(=O)[O-])OC([*])=O
- 1-O-acyl-N-(acetyl)-sphing-4-enine (MNXM150100; chebi:84483), C21H38NO4*, charge 0, SMILES [*]C(=O)OC[C@H](NC(C)=O)[C@H](O)/C=C/CCCCCCCCCCCCC
- a 2-acyl-sn-glycero-3-phospho-L-serine (MNXM727592; chebi:65214), C7H12NO9P*, charge -1, SMILES [*]C(=O)O[C@H](CO)COP(=O)([O-])OC[C@H]([NH3+])C(=O)[O-]

The same reaction in each source database:
- Rhea 78355: a 1,2-diacyl-sn-glycero-3-phospho-L-serine + N-(acetyl)-sphing-4-enine = a 2-acyl-sn-glycero-3-phospho-L-serine + 1-O-acyl-N-(acetyl)-sphing-4-enine
